A mathematical model


Rules and equations
- d(V)/dt = (F - W + I) / TS
- d(W)/dt = phi * (V + a - b * W) / TS
- F = V - V^3 / 3

Parameters
a = 0.7; b = 0.8; I = 1; phi = 0.08; V0 = 0; W0 = 0; TS = 0.001; V = 0; W = 0

Initial assignments
- V = V0
- W = W0

This is net1 (SBML model, repository Biosimulant/models-neuroscience-neuroml-01).



This SBML file has been generated by org.neuroml.export (see https://github.com/NeuroML/org.neuroml.export) org.neuroml.export v1.10.0 org.neuroml.model v1.10.0 jLEMS v0.11.0
Export of model: Components: FN (Type: fitzHughNagumo1969Cell: a=0.7 (dimensionless) b=0.8 (dimensionless) I=1.0 (dimensionless) phi=0.08 (dimensionless) V0=0.0 (dimensionless) W0=0.0 (dimensionless) TS=0.001 (SI time)) net1 (Type: network) sim1 (Type: Simulation: length=0.4 (SI time) step=1.0E-5 (SI time))